Or5ak4 (MGI:MGI:3030821)
GO-CAM causal activity model. Organism: Mus musculus.

Annotated activities:
- Or5ak4 acts causally upstream of or within sensory perception of smell [sequence alignment: PMID 14611657]
- Or5ak4 acts causally upstream of or within G protein-coupled receptor signaling pathway [sequence alignment: PMID 14611657]
- Or5ak4 has olfactory receptor activity [sequence alignment: PMID 14611657]
Other statements:
- Or5ak4 (located in membrane) [sequence alignment: PMID 14611657]